MNXR164202: reaction in the MetaNetX namespace

Reaction: FADH2 + 3 H(+) + O2 + bromide + O-[S-(4,5-dibromopyrrole-2-carbonyl)pantetheine-4'-phosphoryl]serine residue = FAD + O-[S-(3,4,5-tribromopyrrole-2-carbonyl)pantetheine-4'-phosphoryl]serine residue + 2 H2O
Mass and charge balanced.
Compounds:
- FADH2 (MNXM1105762; chebi:58307), C27H33N9O15P2, charge -2, SMILES CC1=CC2=C(C=C1C)N(C[C@H](O)[C@H](O)[C@H](O)COP(=O)([O-])OP(=O)([O-])OC[C@H]1O[C@@H](N3C=NC4=C3N=CN=C4N)[C@H](O)[C@@H]1O)C1=C(N2)C(=O)NC(=O)N1
- H(+) (MNXM1; mnx:PROTON), H, charge 1, SMILES [H+]
- O2 (MNXM735438; chebi:15379), O2, charge 0, SMILES O=O
- bromide (MNXM740736; chebi:15858), Br, charge -1, SMILES [Br-]
- O-[S-(4,5-dibromopyrrole-2-carbonyl)pantetheine-4'-phosphoryl]serine residue (MNXM742353; chebi:140455), C19H26Br2N4O9PS*2, charge -1, SMILES [*]N[C@@H](COP(=O)([O-])OCC(C)(C)[C@@H](O)C(=O)NCCC(=O)NCCSC(=O)C1=CC(Br)=C(Br)N1)C([*])=O
- FAD (MNXM1364149; chebi:57692), C27H33N9O15P2, charge 0, SMILES CC1=CC2=C(C=C1C)N(C[C@H](O)[C@H](O)[C@H](O)COP(=O)(O)OP(=O)(O)OC[C@H]1O[C@@H](N3C=NC4=C3N=CN=C4N)[C@H](O)[C@@H]1O)C1=NC(=O)NC(=O)C1=N2
- O-[S-(3,4,5-tribromopyrrole-2-carbonyl)pantetheine-4'-phosphoryl]serine residue (MNXM742354; chebi:140456), C19H25Br3N4O9PS*2, charge -1, SMILES [*]N[C@@H](COP(=O)([O-])OCC(C)(C)[C@@H](O)C(=O)NCCC(=O)NCCSC(=O)C1=C(Br)C(Br)=C(Br)N1)C([*])=O
- H2O (WATER; mnx:WATER), H2O, charge 0, SMILES [H]O[H]

The same reaction in each source database:
- MetaCyc RXN-19096: a 4,5-dibromo-1H-pyrrole-2-carbonyl-[Bmp1 prolyl-carrier protein] + bromide + dioxygen + FADH2 => a 3,4,5-tribromo-1H-pyrrole-2-carbonyl-[Bmp1 prolyl-carrier protein] + 2 H2O + FAD
